Caption: All four variants of the RuMP pathway are represented in the metabolic model. If there is a common enzyme name the black text denotes the common name, while faint gray text denotes the reaction ID in the metabolic model. Otherwise the black text is also the reaction ID in the model.
Paper: A Genome-Scale Metabolic Model for Methylococcus capsulatus (Bath) Suggests Reduced Efficiency Electron Transfer to the Particulate Methane Monooxygenase. Christian Lieven, et al. Front Microbiol. 2018;9:2947. PMC6288188, F4
Pathway figure: All four variants of the RuMP pathway are represented in the metabolic model
